Ortholog: transcription factor 20
KEGG ortholog K24769
Symbol: TCF20

Diseases
* Developmental delay with neuropsychiatric disorders (H02685)

Functional classification
* KEGG Orthology (KO) > Brite Hierarchies > Protein families: genetic information processing > Transcription factors
* Transcription factors > Eukaryotic type > Zinc finger > Other zinc fingers

Genes in model organisms
* Homo sapiens (human): TCF20
* Mus musculus (house mouse): Tcf20
* Rattus norvegicus (rat): Tcf20
* Danio rerio (zebrafish): tcf20

References
* Rekdal C et al. The nuclear factor SPBP contains different functional domains and stimulates the activity of various transcriptional activators. J Biol Chem 275:40288-300 (2000) PMID:10995766
